Reaction: S-adenosyl-L-homocysteine (MNXM1102167) + H(+) (MNXM1) + 5-hydroxy-3,7,3',4'-tetramethoxyflavone (MNXM80744) = S-adenosyl-L-methionine (MNXM1363767) + 3',5-dihydroxy-3,4',7-trimethoxyflavone (MNXM4313)
Mass and charge balanced.
Compounds:
- S-adenosyl-L-homocysteine (MNXM1102167; chebi:57856), C14H20N6O5S, charge 0, SMILES NC1=NC=NC2=C1N=CN2[C@@H]1O[C@H](CSCC[C@H]([NH3+])C(=O)[O-])[C@@H](O)[C@H]1O
- H(+) (MNXM1; mnx:PROTON), H, charge 1, SMILES [H+]
- 5-hydroxy-3,7,3',4'-tetramethoxyflavone (MNXM80744; chebi:144096), C19H17O7, charge -1, SMILES COC1=CC([O-])=C2C(=O)C(OC)=C(C3=CC(OC)=C(OC)C=C3)OC2=C1
- S-adenosyl-L-methionine (MNXM1363767; chebi:59789), C15H23N6O5S, charge 1, SMILES C[S+](CC[C@H]([NH3+])C(=O)[O-])C[C@H]1O[C@@H](N2C=NC3=C2N=CN=C3N)[C@H](O)[C@@H]1O
- 3',5-dihydroxy-3,4',7-trimethoxyflavone (MNXM4313; chebi:77770), C18H15O7, charge -1, SMILES COC1=CC([O-])=C2C(=O)C(OC)=C(C3=CC(O)=C(OC)C=C3)OC2=C1

The same reaction in each source database:
- MetaCyc: S-adenosyl-L-methionine + 3,7,4'-trimethylquercetin => 3,7,3',4'-tetramethylquercetin + S-adenosyl-L-homocysteine + H+
- Rhea: 3',5-dihydroxy-3,4',7-trimethoxyflavone + S-adenosyl-L-methionine = 5-hydroxy-3,7,3',4'-tetramethoxyflavone + S-adenosyl-L-homocysteine + H(+)
- ModelSEED: S-Adenosyl-L-methionine + 3,7,4'-Tri-O-methylquercetin = S-Adenosyl-homocysteine + H+ + 3,7,3',4'-tetra-O-methylquercetin

Names: 3,7,4;-methylquercetin 3'-O-methyltransferase; 3,7,4,-methylquercetin 3'-O-methyltransferase
EC numbers: 2.1.1
Source identifiers: MetaCyc RXN-13838, Rhea 61032, ModelSEED rxn46961
MetaNetX MNXR118341
